A drug

Properties:
* Formula: C50H74O14
* Exact mass: 898.5079
* Mol weight: 899.11

Efficacy:
* Antiparasitic (veterinary)

The drug described above: Doramectin (JAN/USAN/INN)
KEGG drug D01129

Comment:
* Avermectin derivative
* veterinary medicine

Cross-references:
* CAS: 117704-25-3
* PubChem: 7848192
* ChEBI: 31516
* LigandBox: D01129
* J-GLOBAL: J561.838J
